Reaction: 1,2-Diacylglycerol-Ld-Pe-Pool (MNXM1089007) [side 1] = 1,2-Diacylglycerol-Ld-Pe-Pool (MNXM1089007) [side 2]
Mass and charge balanced. Transport between compartments.
Compounds:
- 1,2-Diacylglycerol-Ld-Pe-Pool (MNXM1089007; biggM:HC02057), C5H6O5*2, charge 0, SMILES [*]C(=O)OCC(CO)OC([*])=O

The same reaction in each source database:
- BiGG: 1,2-Diacylglycerol-Ld-Pe-Pool [cytosol] = 1,2-Diacylglycerol-Ld-Pe-Pool [endoplasmic reticulum]

Names: HMR 9625

Source identifiers: BiGG HMR_9625
MetaNetX MNXR158898
